Breast Cancer, Familial Male
Organism: Homo sapiens
Source: DisGeNet, disease

Members (10):
1. ABRAXAS1, AKT1, BRCA1, BRCA2, BRIP1, CHEK2, NBN, PALB2, PIK3CA, RAD51